Enzyme: dextransucrase
EC 2.4.1.5
Class: Transferases > Glycosyltransferases > Hexosyltransferases
Systematic name: sucrose:(1->6)-alpha-D-glucan 6-alpha-D-glucosyltransferase
Also called: sucrose 6-glucosyltransferase; SGE; CEP; sucrose-1,6-alpha-glucan glucosyltransferase; sucrose:1,6-alpha-D-glucan 6-alpha-D-glucosyltransferase

Reaction
* sucrose + [(1->6)-alpha-D-glucosyl]n = D-fructose + [(1->6)-alpha-D-glucosyl]n+1

Reactions in KEGG
* Sucrose + Dextran <=> D-Fructose + Dextran (R02120)
* 1,6-alpha-D-Glucan(n) + Sucrose <=> 1,6-alpha-D-Glucan(n+1) + D-Fructose (R06066)

Substrates
* sucrose; [(1->6)-alpha-D-glucosyl]n

Products
* D-fructose; [(1->6)-alpha-D-glucosyl]n+1

Pathways
* Starch and sucrose metabolism (map00500)
* Metabolic pathways (map01100)

Comment
* The glucansucrases transfer a D-glucosyl residue from sucrose to a glucan chain. They are classified based on the linkage by which they attach the transferred residue. In some cases, in which the enzyme forms more than one linkage type, classification relies on the relative proportion of the linkages that are generated. This enzyme extends the glucan chain by an alpha(1->6) linkage.

Orthologs
* dextransucrase (gtfB_C_D, K00689)

History
* EC 2.4.1.5 created 1961

References
* BAILEY RW. Transglucosidase activity of rumen strains of Streptococcus bovis. 2. Isolation and properties of dextransucrase. Biochem J 72:42-9 (1959) PMID:13651133
* Bailey RW et al. Immunopolysaccharides. Part VI. The isolation and properties of the dextransucrase of Betacoccus arabinosaceous. J Chem Soc (Lond) 3530-3536 (1957)
* HEHRE EJ. Enzymic synthesis of polysaccharides: a biological type of polymerization. Adv Enzymol Relat Subj Biochem 11:297-337 (1951) PMID:24540594
